# UDP-alpha-D-galactose:D-glucose 4-beta-D-galactosyltransferase
KEGG reaction R00503

Equation
UDP-alpha-D-galactose + D-Glucose <=> UDP + Lactose

Compounds
UDP (C00015, C9H14N2O12P2)
D-Glucose (C00031, C6H12O6)
UDP-alpha-D-galactose (C00052, C15H24N2O17P2)
Lactose (C00243, C12H22O11)

Substrate-product pairs
UDP / UDP-alpha-D-galactose (RC00005)
D-Glucose / Lactose (RC00049)
UDP-alpha-D-galactose / Lactose (RC02748)

Pathways
Galactose metabolism (map00052)
Metabolic pathways (map01100)

Enzymes
lactose synthase (EC 2.4.1.22)

Orthologs
alpha-lactalbumin (LALBA, K00704): human LALBA
beta-1,4-galactosyltransferase 1 (B4GALT1, K07966): human B4GALT1
beta-1,4-galactosyltransferase 2 (B4GALT2, K07967): human B4GALT2

Comment
Same as: R06067

Cross-references
RHEA: 12407
